MNXR186103: reaction in the MetaNetX namespace

Reaction: selenophosphate + a 5-[(methylamino)methyl]-2-thiouridine34 in tRNA + 3 H(+) = a 5-methylaminomethyl-2-selenouridine34 in tRNA + phosphorothioic O,O,O-acid
Mass and charge balanced.
Compounds:
- selenophosphate (MNXM1339; chebi:16144), O3PSe, charge -3, SMILES [O-]P([O-])([O-])=[Se]
- a 5-[(methylamino)methyl]-2-thiouridine34 in tRNA (MNXM147921; metacycM:tRNA-Containing-5MeAminoMe-2-ThioU), C11H16N3O11P2S*2, charge -1, SMILES [*]OP(=O)([O-])OC[C@H]1O[C@@H](N2C=C(C[NH2+]C)C(=O)NC2=S)[C@H](O)[C@@H]1OP(=O)([O-])O[*]
- H(+) (MNXM1; mnx:PROTON), H, charge 1, SMILES [H+]
- a 5-methylaminomethyl-2-selenouridine34 in tRNA (MNXM19415; metacycM:Mnm5Se2U-containing-tRNAs), C11H16N3O11P2Se*2, charge -1, SMILES [*]OP(=O)([O-])OC[C@H]1O[C@@H](N2C=C(C[NH2+]C)C(=O)NC2=[Se])[C@H](O)[C@@H]1OP(=O)([O-])O[*]
- phosphorothioic O,O,O-acid (MNXM75189; chebi:46611), H3O3PS, charge 0, SMILES [H]OP(=S)(O[H])O[H]

The same reaction in each source database:
- ModelSEED rxn45095: Selenophosphate + tRNA-Containing-5MeAminoMe-2-ThioU = H+ + phosphorothiolate + Mnm5Se2U-containing-tRNAs
